adenine phosphoribosyltransferase
Rhea reaction RHEA:16609 (part 1 of 3)

Enzyme classification: EC 2.4.2.7, adenine phosphoribosyltransferase
Equation: AMP + diphosphate = 5-phospho-alpha-D-ribose 1-diphosphate + adenine
Left side:
- AMP [adenosine 5'-monophosphate(2−)]: CHEBI:456215; formula C10H12N5O7P, charge -2; SMILES Nc1ncnc2c1ncn2[C@@H]1O[C@H](COP(=O)([O-])[O-])[C@@H](O)[C@H]1O
- diphosphate [diphosphate(3−)]: CHEBI:33019; formula HO7P2, charge -3; SMILES O=P([O-])([O-])OP(=O)([O-])O
Right side:
- 5-phospho-alpha-D-ribose 1-diphosphate [5-O-phosphonato-α-D-ribofuranosyl diphosphate(5−)]: CHEBI:58017; formula C5H8O14P3, charge -5; SMILES O=P([O-])([O-])OC[C@H]1O[C@H](OP(=O)([O-])OP(=O)([O-])[O-])[C@H](O)[C@@H]1O
- adenine: CHEBI:16708; formula C5H5N5, charge 0; SMILES Nc1ncnc2[nH]cnc12
Reaction SMILES (left to right): NC1=NC=NC2=C1N=CN2[C@@H]1O[C@H](COP(=O)([O-])[O-])[C@@H](O)[C@H]1O.O=P([O-])([O-])OP(=O)([O-])O>>O=P([O-])([O-])OC[C@H]1O[C@H](OP(=O)([O-])OP(=O)([O-])[O-])[C@H](O)[C@@H]1O.NC1=C2N=CNC2=NC=N1
Status: approved, chemically balanced.
Gene Ontology function: GO:0003999 adenine phosphoribosyltransferase activity
Cross-references: EcoCyc ADENPRIBOSYLTRAN-RXN; MetaCyc ADENPRIBOSYLTRAN-RXN; Reactome R-HSA-74213.5; KEGG R00190

Enzymes curated in Swiss-Prot (644 proteins, 638 organisms):
- Arabidopsis thaliana (Mouse-ear cress): APT1, Adenine phosphoribosyltransferase 1, chloroplastic (P31166; experimental; PMID:12010467, PMID:23658065); APT2, Adenine phosphoribosyltransferase 2 (Q42563; experimental; PMID:12010467, PMID:23658065); APT5, Adenine phosphoribosyltransferase 5 (Q9LFP0; experimental; PMID:23658065); APT4, Adenine phosphoribosyltransferase 4 (Q9SU38; experimental; PMID:23658065); APT3, Adenine phosphoribosyltransferase 3 (Q9SUW2; experimental; PMID:12010467)
- Homo sapiens (Human): APRT, Adenine phosphoribosyltransferase (P07741; experimental; PMID:15196008)
- Saccharomyces cerevisiae (strain ATCC 204508 / S288c) (Baker's yeast): APT2, Adenine phosphoribosyltransferase 2 (P36973); APT1, Adenine phosphoribosyltransferase 1 (P49435; experimental; PMID:9864350)
- Acaryochloris marina (strain MBIC 11017): apt, Adenine phosphoribosyltransferase (B0CBF7; by sequence model)
- Acetivibrio thermocellus (strain ATCC 27405 / DSM 1237 / JCM 9322 / NBRC 103400 / NCIMB 10682 / NRRL B-4536 / VPI 7372) (Clostridium thermocellum): apt, Adenine phosphoribosyltransferase (A3DF48; by sequence model)
- Acholeplasma laidlawii (strain PG-8A): apt, Adenine phosphoribosyltransferase (A9NGG3; by sequence model)
- Acidiphilium cryptum (strain JF-5): apt, Adenine phosphoribosyltransferase (A5FVJ4; by sequence model)
- Acidobacterium capsulatum (strain ATCC 51196 / DSM 11244 / BCRC 80197 / JCM 7670 / NBRC 15755 / NCIMB 13165 / 161): apt, Adenine phosphoribosyltransferase (C1F3T2; by sequence model)
- Acidothermus cellulolyticus (strain ATCC 43068 / DSM 8971 / 11B): apt, Adenine phosphoribosyltransferase (A0LUK1; by sequence model)
- Acidovorax ebreus (strain TPSY) (Diaphorobacter sp. (strain TPSY)): apt, Adenine phosphoribosyltransferase (B9MIH9; by sequence model)
- Acidovorax sp. (strain JS42): apt, Adenine phosphoribosyltransferase (A1WDB0; by sequence model)
- Actinobacillus pleuropneumoniae serotype 3 (strain JL03): apt, Adenine phosphoribosyltransferase (B0BSS1; by sequence model)
- Actinobacillus pleuropneumoniae serotype 5b (strain L20): apt, Adenine phosphoribosyltransferase (A3MYY8; by sequence model)
- Actinobacillus pleuropneumoniae serotype 7 (strain AP76): apt, Adenine phosphoribosyltransferase (B3H0A8; by sequence model)
- Actinobacillus succinogenes (strain ATCC 55618 / DSM 22257 / CCUG 43843 / 130Z): apt, Adenine phosphoribosyltransferase (A6VMZ1; by sequence model)
- Aeromonas hydrophila subsp. hydrophila (strain ATCC 7966 / DSM 30187 / BCRC 13018 / CCUG 14551 / JCM 1027 / KCTC 2358 / NCIMB 9240 / NCTC 8049): apt, Adenine phosphoribosyltransferase (A0KKD3; by sequence model)
- Aeromonas salmonicida (strain A449): apt, Adenine phosphoribosyltransferase (A4SMN3; by sequence model)
- Agathobacter rectalis (strain ATCC 33656 / DSM 3377 / JCM 17463 / KCTC 5835 / VPI 0990) (Eubacterium rectale): apt, Adenine phosphoribosyltransferase (C4ZF43; by sequence model)
- Agrobacterium fabrum (strain C58 / ATCC 33970) (Agrobacterium tumefaciens (strain C58)): apt, Adenine phosphoribosyltransferase (Q8UD91; by sequence model)
- Albidiferax ferrireducens (strain ATCC BAA-621 / DSM 15236 / T118) (Rhodoferax ferrireducens): apt, Adenine phosphoribosyltransferase (Q21QM7; by sequence model)
- Aliarcobacter butzleri (strain RM4018) (Arcobacter butzleri): apt, Adenine phosphoribosyltransferase (A8ESP0; by sequence model)
- Aliivibrio fischeri (strain ATCC 700601 / ES114) (Vibrio fischeri): apt, Adenine phosphoribosyltransferase (Q5E463; by sequence model)
- Aliivibrio salmonicida (strain LFI1238) (Vibrio salmonicida (strain LFI1238)): apt, Adenine phosphoribosyltransferase (B6EJ41; by sequence model)
- Alkaliphilus metalliredigens (strain QYMF): apt, Adenine phosphoribosyltransferase (A6TQN8; by sequence model)
- Alkaliphilus oremlandii (strain OhILAs) (Clostridium oremlandii (strain OhILAs)): apt, Adenine phosphoribosyltransferase (A8MGN2; by sequence model)
- Anaeromyxobacter dehalogenans (strain 2CP-C): apt, Adenine phosphoribosyltransferase (Q2INZ6; by sequence model)
- Anaeromyxobacter dehalogenans (strain ATCC BAA-258 / DSM 21875 / 2CP-1): apt, Adenine phosphoribosyltransferase (B8JDQ9; by sequence model)
- Anaeromyxobacter sp. (strain Fw109-5): apt, Adenine phosphoribosyltransferase (A7H8F4; by sequence model)
- Anaeromyxobacter sp. (strain K): apt, Adenine phosphoribosyltransferase (B4UE87; by sequence model)
- Arthrobacter sp. (strain FB24): apt, Adenine phosphoribosyltransferase (A0JV33; by sequence model)
- Azorhizobium caulinodans (strain ATCC 43989 / DSM 5975 / JCM 20966 / LMG 6465 / NBRC 14845 / NCIMB 13405 / ORS 571): apt, Adenine phosphoribosyltransferase (A8IEI6; by sequence model)
- Bacillus anthracis: apt, Adenine phosphoribosyltransferase (Q81LI1; by sequence model)
- Bacillus anthracis (strain A0248): apt, Adenine phosphoribosyltransferase (C3P995; by sequence model)
- Bacillus anthracis (strain CDC 684 / NRRL 3495): apt, Adenine phosphoribosyltransferase (C3L613; by sequence model)
- Bacillus cereus (strain AH187): apt, Adenine phosphoribosyltransferase (B7HQG7; by sequence model)
- Bacillus cereus (strain AH820): apt, Adenine phosphoribosyltransferase (B7JPZ4; by sequence model)
- Bacillus cereus (strain ATCC 10987 / NRS 248): apt, Adenine phosphoribosyltransferase (Q730C4; by sequence model)
- Bacillus cereus (strain ATCC 14579 / DSM 31 / CCUG 7414 / JCM 2152 / NBRC 15305 / NCIMB 9373 / NCTC 2599 / NRRL B-3711): apt, Adenine phosphoribosyltransferase (Q817X3; by sequence model)
- Bacillus cereus (strain B4264): apt, Adenine phosphoribosyltransferase (B7HE42; by sequence model)
- Bacillus cereus (strain G9842): apt, Adenine phosphoribosyltransferase (B7IIS0; by sequence model)
- Bacillus cereus (strain Q1): apt, Adenine phosphoribosyltransferase (B9IYY2; by sequence model)
- Bacillus cereus (strain ZK / E33L): apt, Adenine phosphoribosyltransferase (Q634D6; by sequence model)
- Bacillus cytotoxicus (strain DSM 22905 / CIP 110041 / 391-98 / NVH 391-98): apt, Adenine phosphoribosyltransferase (A7GT90; by sequence model)
- Bacillus licheniformis (strain ATCC 14580 / DSM 13 / JCM 2505 / CCUG 7422 / NBRC 12200 / NCIMB 9375 / NCTC 10341 / NRRL NRS-1264 / Gibson 46): apt, Adenine phosphoribosyltransferase (Q65GQ8; by sequence model)
- Bacillus mycoides (strain KBAB4) (Bacillus weihenstephanensis): apt, Adenine phosphoribosyltransferase (A9VIN4; by sequence model)
- Bacillus pumilus (strain SAFR-032): apt, Adenine phosphoribosyltransferase (A8FFQ0; by sequence model)
- Bacillus subtilis (strain 168): apt, Adenine phosphoribosyltransferase (O34443; by sequence model)
- Bacillus thuringiensis (strain Al Hakam): apt, Adenine phosphoribosyltransferase (A0RJ16; by sequence model)
- Bacillus thuringiensis subsp. konkukian (strain 97-27): apt, Adenine phosphoribosyltransferase (Q6HDB8; by sequence model)
- Bacillus velezensis (strain DSM 23117 / BGSC 10A6 / LMG 26770 / FZB42) (Bacillus amyloliquefaciens subsp. plantarum): apt, Adenine phosphoribosyltransferase (A7Z756; by sequence model)
- Bacteroides fragilis (strain ATCC 25285 / DSM 2151 / CCUG 4856 / JCM 11019 / LMG 10263 / NCTC 9343 / Onslow / VPI 2553 / EN-2): apt, Adenine phosphoribosyltransferase (Q5LIY6; by sequence model)
- Bacteroides fragilis (strain YCH46): apt, Adenine phosphoribosyltransferase (Q650H6; by sequence model)
- Bacteroides thetaiotaomicron (strain ATCC 29148 / DSM 2079 / JCM 5827 / CCUG 10774 / NCTC 10582 / VPI-5482 / E50): apt, Adenine phosphoribosyltransferase (Q8A2N8; by sequence model)
- Bdellovibrio bacteriovorus (strain ATCC 15356 / DSM 50701 / NCIMB 9529 / HD100): apt, Adenine phosphoribosyltransferase (Q6MPK7; by sequence model)
- Beijerinckia indica subsp. indica (strain ATCC 9039 / DSM 1715 / NCIMB 8712): apt, Adenine phosphoribosyltransferase (B2IBU5; by sequence model)
- Bifidobacterium adolescentis (strain ATCC 15703 / DSM 20083 / NCTC 11814 / E194a): apt, Adenine phosphoribosyltransferase (A1A1K5; by sequence model)
- Bifidobacterium animalis subsp. lactis (strain AD011): apt, Adenine phosphoribosyltransferase (B8DUE5; by sequence model)
- Bifidobacterium longum (strain DJO10A): apt, Adenine phosphoribosyltransferase (B3DRY2; by sequence model)
- Bifidobacterium longum (strain NCC 2705): apt, Adenine phosphoribosyltransferase (Q8G6B5; by sequence model)
- Bifidobacterium longum subsp. infantis (strain ATCC 15697 / DSM 20088 / JCM 1222 / NCTC 11817 / S12): apt, Adenine phosphoribosyltransferase (B7GR20; by sequence model)
- Blochmanniella floridana: apt, Adenine phosphoribosyltransferase (Q7VRB8; by sequence model)
- Blochmanniella pennsylvanica (strain BPEN): apt, Adenine phosphoribosyltransferase (Q493A5; by sequence model)
- Bordetella avium (strain 197N): apt, Adenine phosphoribosyltransferase (Q2KUE4; by sequence model)
- Bordetella bronchiseptica (strain ATCC BAA-588 / NCTC 13252 / RB50) (Alcaligenes bronchisepticus): apt, Adenine phosphoribosyltransferase (Q7WEY7; by sequence model)
- Bordetella parapertussis (strain 12822 / ATCC BAA-587 / NCTC 13253): apt, Adenine phosphoribosyltransferase (Q7W3L2; by sequence model)
- Bordetella pertussis (strain Tohama I / ATCC BAA-589 / NCTC 13251): apt, Adenine phosphoribosyltransferase (Q7W089; by sequence model)
- Bordetella petrii (strain ATCC BAA-461 / DSM 12804 / CCUG 43448 / CIP 107267 / Se-1111R): apt, Adenine phosphoribosyltransferase (A9I0U7; by sequence model)
- Borrelia garinii subsp. bavariensis (strain ATCC BAA-2496 / DSM 23469 / PBi) (Borreliella bavariensis): apt, Adenine phosphoribosyltransferase (Q65ZZ7; by sequence model)
- Borreliella afzelii (strain PKo) (Borrelia afzelii): apt, Adenine phosphoribosyltransferase (Q0SM77; by sequence model)
- Borreliella burgdorferi (strain ATCC 35210 / DSM 4680 / CIP 102532 / B31) (Borrelia burgdorferi): apt, Adenine phosphoribosyltransferase (O51718; by sequence model)
- Borreliella burgdorferi (strain ZS7) (Borrelia burgdorferi): apt, Adenine phosphoribosyltransferase (B7J0M3; by sequence model)
- Bos taurus (Bovine): APRT, Adenine phosphoribosyltransferase (Q56JW4; by similarity)
- Brachyspira hyodysenteriae (strain ATCC 49526 / WA1): apt, Adenine phosphoribosyltransferase (C0QVL4; by sequence model)
- Bradyrhizobium diazoefficiens (strain JCM 10833 / BCRC 13528 / IAM 13628 / NBRC 14792 / USDA 110): apt, Adenine phosphoribosyltransferase (Q89SB5; by sequence model)
- Bradyrhizobium sp. (strain BTAi1 / ATCC BAA-1182): apt, Adenine phosphoribosyltransferase (A5EE90; by sequence model)
- Bradyrhizobium sp. (strain ORS 278): apt, Adenine phosphoribosyltransferase (A4YPM4; by sequence model)
- Brevibacillus brevis (strain 47 / JCM 6285 / NBRC 100599): apt, Adenine phosphoribosyltransferase (C0ZAP9; by sequence model)
- Brucella abortus (strain 2308): apt, Adenine phosphoribosyltransferase (Q2YM57; by sequence model)
- Brucella abortus (strain S19): apt, Adenine phosphoribosyltransferase (B2S701; by sequence model)
- Brucella abortus biovar 1 (strain 9-941): apt, Adenine phosphoribosyltransferase (Q57BX7; by sequence model)
- Brucella anthropi (strain ATCC 49188 / DSM 6882 / CCUG 24695 / JCM 21032 / LMG 3331 / NBRC 15819 / NCTC 12168 / Alc 37) (Ochrobactrum anthropi): apt, Adenine phosphoribosyltransferase (A6WZD8; by sequence model)
- Brucella canis (strain ATCC 23365 / NCTC 10854 / RM-666): apt, Adenine phosphoribosyltransferase (A9M6K5; by sequence model)
- Brucella melitensis biotype 1 (strain ATCC 23456 / CCUG 17765 / NCTC 10094 / 16M): apt, Adenine phosphoribosyltransferase (P63542; by sequence model)
- Brucella ovis (strain ATCC 25840 / 63/290 / NCTC 10512): apt, Adenine phosphoribosyltransferase (A5VRR9; by sequence model)
- Brucella suis (strain ATCC 23445 / NCTC 10510): apt, Adenine phosphoribosyltransferase (B0CHX9; by sequence model)
- Brucella suis biovar 1 (strain 1330): apt, Adenine phosphoribosyltransferase (P63543; by sequence model)
- Burkholderia ambifaria (strain ATCC BAA-244 / DSM 16087 / CCUG 44356 / LMG 19182 / AMMD) (Burkholderia cepacia (strain AMMD)): apt, Adenine phosphoribosyltransferase (Q0BBS3; by sequence model)
- Burkholderia ambifaria (strain MC40-6): apt, Adenine phosphoribosyltransferase (B1YN34; by sequence model)
- Burkholderia cenocepacia (strain HI2424): apt, Adenine phosphoribosyltransferase (A0KAK7; by sequence model)
- Burkholderia lata (strain ATCC 17760 / DSM 23089 / LMG 22485 / NCIMB 9086 / R18194 / 383): apt, Adenine phosphoribosyltransferase (Q39CV8; by sequence model)
- Burkholderia mallei (strain NCTC 10229): apt, Adenine phosphoribosyltransferase (A2S6D4; by sequence model)
- Burkholderia mallei (strain SAVP1): apt, Adenine phosphoribosyltransferase (A1UZL8; by sequence model)
- Burkholderia multivorans (strain ATCC 17616 / 249): apt, Adenine phosphoribosyltransferase (A9AF06; by sequence model)
- Burkholderia orbicola (strain AU 1054): apt, Adenine phosphoribosyltransferase (Q1BTI4; by sequence model)
- Burkholderia orbicola (strain MC0-3): apt, Adenine phosphoribosyltransferase (B1JYN1; by sequence model)
- Burkholderia pseudomallei (strain 1106a): apt, Adenine phosphoribosyltransferase (A3NRB5; by sequence model)
- Burkholderia pseudomallei (strain 1710b): apt, Adenine phosphoribosyltransferase (Q3JW68; by sequence model)
- Burkholderia pseudomallei (strain 668): apt, Adenine phosphoribosyltransferase (A3N5L9; by sequence model)
- Burkholderia pseudomallei (strain K96243): apt, Adenine phosphoribosyltransferase (Q63XK0; by sequence model)
- Burkholderia thailandensis (strain ATCC 700388 / DSM 13276 / CCUG 48851 / CIP 106301 / E264): apt, Adenine phosphoribosyltransferase (Q2T199; by sequence model)
- Burkholderia vietnamiensis (strain G4 / LMG 22486) (Burkholderia cepacia (strain R1808)): apt, Adenine phosphoribosyltransferase (A4JHX7; by sequence model)
- Butyrivibrio fibrisolvens: apt, Adenine phosphoribosyltransferase (O31060; by sequence model)
- Caenorhabditis elegans: aprt-1, Adenine phosphoribosyltransferase (P91455)
- Caldanaerobacter subterraneus subsp. tengcongensis (strain DSM 15242 / JCM 11007 / NBRC 100824 / MB4) (Thermoanaerobacter tengcongensis): apt, Adenine phosphoribosyltransferase (Q8RAL9; by sequence model)
- Caldicellulosiruptor bescii (strain ATCC BAA-1888 / DSM 6725 / KCTC 15123 / Z-1320) (Anaerocellum thermophilum): apt, Adenine phosphoribosyltransferase (B9ML31; by sequence model)
- Caldicellulosiruptor saccharolyticus (strain ATCC 43494 / DSM 8903 / Tp8T 6331): apt, Adenine phosphoribosyltransferase (A4XI79; by sequence model)
- Campylobacter concisus (strain 13826): apt, Adenine phosphoribosyltransferase (A7ZCG7; by sequence model)
- Campylobacter curvus (strain 525.92): apt, Adenine phosphoribosyltransferase (A7GXJ2; by sequence model)
- Campylobacter fetus subsp. fetus (strain 82-40): apt, Adenine phosphoribosyltransferase (A0RQ44; by sequence model)
- Campylobacter hominis (strain ATCC BAA-381 / DSM 21671 / CCUG 45161 / LMG 19568 / NCTC 13146 / CH001A): apt, Adenine phosphoribosyltransferase (A7I261; by sequence model)
- Campylobacter jejuni (strain RM1221): apt, Adenine phosphoribosyltransferase (Q5HUN2; by sequence model)
- Campylobacter jejuni subsp. doylei (strain ATCC BAA-1458 / RM4099 / 269.97): apt, Adenine phosphoribosyltransferase (A7H3C4; by sequence model)
- Campylobacter jejuni subsp. jejuni serotype O:2 (strain ATCC 700819 / NCTC 11168): apt, Adenine phosphoribosyltransferase (Q9PP06; by sequence model)
- Campylobacter jejuni subsp. jejuni serotype O:23/36 (strain 81-176): apt, Adenine phosphoribosyltransferase (A1VZR0; by sequence model)
- Campylobacter jejuni subsp. jejuni serotype O:6 (strain 81116 / NCTC 11828): apt, Adenine phosphoribosyltransferase (A8FLX6; by sequence model)
- Candida albicans (strain SC5314 / ATCC MYA-2876) (Yeast): APT1, Adenine phosphoribosyltransferase (Q5ALX8)
- Carboxydothermus hydrogenoformans (strain ATCC BAA-161 / DSM 6008 / Z-2901): apt, Adenine phosphoribosyltransferase (Q3AAI8; by sequence model)
- Cenarchaeum symbiosum (strain A): apt, Adenine phosphoribosyltransferase (A0RVQ8; by sequence model)
- Cereibacter sphaeroides (strain ATCC 17023 / DSM 158 / JCM 6121 / CCUG 31486 / LMG 2827 / NBRC 12203 / NCIMB 8253 / ATH 2.4.1.) (Rhodobacter sphaeroides): apt, Adenine phosphoribosyltransferase (Q3J5E9; by sequence model)
- Cereibacter sphaeroides (strain ATCC 17025 / ATH 2.4.3) (Rhodobacter sphaeroides): apt, Adenine phosphoribosyltransferase (A4WQ67; by sequence model)
- Cereibacter sphaeroides (strain ATCC 17029 / ATH 2.4.9) (Rhodobacter sphaeroides): apt, Adenine phosphoribosyltransferase (A3PGY5; by sequence model)
- Cereibacter sphaeroides (strain KD131 / KCTC 12085) (Rhodobacter sphaeroides): apt, Adenine phosphoribosyltransferase (B9KM05; by sequence model)
- Chelativorans sp. (strain BNC1): apt, Adenine phosphoribosyltransferase (Q11GC0; by sequence model)
- Chlorobaculum parvum (strain DSM 263 / NCIMB 8327) (Chlorobium vibrioforme subsp. thiosulfatophilum): apt, Adenine phosphoribosyltransferase (B3QQD1; by sequence model)
- Chlorobaculum tepidum (strain ATCC 49652 / DSM 12025 / NBRC 103806 / TLS) (Chlorobium tepidum): apt, Adenine phosphoribosyltransferase (Q8KFM9; by sequence model)
- Chlorobium chlorochromatii (strain CaD3): apt, Adenine phosphoribosyltransferase (Q3AT37; by sequence model)
- Chlorobium limicola (strain DSM 245 / NBRC 103803 / 6330): apt, Adenine phosphoribosyltransferase (B3EFG3; by sequence model)
- Chlorobium luteolum (strain DSM 273 / BCRC 81028 / 2530) (Pelodictyon luteolum): apt, Adenine phosphoribosyltransferase (Q3B250; by sequence model)
- Chlorobium phaeobacteroides (strain BS1): apt, Adenine phosphoribosyltransferase (B3EMG7; by sequence model)
- Chlorobium phaeobacteroides (strain DSM 266 / SMG 266 / 2430): apt, Adenine phosphoribosyltransferase (A1BDK4; by sequence model)
- Chlorobium phaeovibrioides (strain DSM 265 / 1930) (Prosthecochloris vibrioformis (strain DSM 265)): apt, Adenine phosphoribosyltransferase (A4SGB1; by sequence model)
- Chloroflexus aurantiacus (strain ATCC 29366 / DSM 635 / J-10-fl): apt, Adenine phosphoribosyltransferase (A9WCV7; by sequence model)
- Christiangramia forsetii (strain DSM 17595 / CGMCC 1.15422 / KT0803) (Gramella forsetii): apt, Adenine phosphoribosyltransferase (A0LYK2; by sequence model)
- Chromobacterium violaceum (strain ATCC 12472 / DSM 30191 / JCM 1249 / CCUG 213 / NBRC 12614 / NCIMB 9131 / NCTC 9757 / MK): apt, Adenine phosphoribosyltransferase (Q7NRK9; by sequence model)
- Chromohalobacter israelensis (strain ATCC BAA-138 / DSM 3043 / CIP 106854 / NCIMB 13768 / 1H11) (Chromohalobacter salexigens): apt, Adenine phosphoribosyltransferase (Q1QVQ9; by sequence model)
- Citrifermentans bemidjiense (strain ATCC BAA-1014 / DSM 16622 / JCM 12645 / Bem) (Geobacter bemidjiensis): apt, Adenine phosphoribosyltransferase (B5EHF2; by sequence model)
- Citrobacter koseri (strain ATCC BAA-895 / CDC 4225-83 / SGSC4696): apt, Adenine phosphoribosyltransferase (A8AJX4; by sequence model)
- Clavibacter michiganensis subsp. michiganensis (strain NCPPB 382): apt, Adenine phosphoribosyltransferase (A5CSP7; by sequence model)
- Clavibacter sepedonicus (Clavibacter michiganensis subsp. sepedonicus): apt, Adenine phosphoribosyltransferase (B0RGV9; by sequence model)
- Clostridioides difficile (strain 630) (Peptoclostridium difficile): apt, Adenine phosphoribosyltransferase (Q183I0; by sequence model)
- Clostridium acetobutylicum (strain ATCC 824 / DSM 792 / JCM 1419 / IAM 19013 / LMG 5710 / NBRC 13948 / NRRL B-527 / VKM B-1787 / 2291 / W): apt, Adenine phosphoribosyltransferase (Q97GU0; by sequence model)
- Clostridium beijerinckii (strain ATCC 51743 / NCIMB 8052) (Clostridium acetobutylicum): apt, Adenine phosphoribosyltransferase (A6LTN5; by sequence model)
- Clostridium botulinum (strain ATCC 19397 / Type A): apt, Adenine phosphoribosyltransferase (A7FY09; by sequence model)
- Clostridium botulinum (strain Alaska E43 / Type E3): apt, Adenine phosphoribosyltransferase (B2V345; by sequence model)
- Clostridium botulinum (strain Eklund 17B / Type B): apt, Adenine phosphoribosyltransferase (B2TMZ9; by sequence model)
- Clostridium botulinum (strain Hall / ATCC 3502 / NCTC 13319 / Type A): apt, Adenine phosphoribosyltransferase (A5I6E1; by sequence model)
- Clostridium botulinum (strain Langeland / NCTC 10281 / Type F): apt, Adenine phosphoribosyltransferase (A7GHS8; by sequence model)
- Clostridium botulinum (strain Loch Maree / Type A3): apt, Adenine phosphoribosyltransferase (B1L0A2; by sequence model)
- Clostridium botulinum (strain Okra / Type B1): apt, Adenine phosphoribosyltransferase (B1IME3; by sequence model)
- Clostridium kluyveri (strain ATCC 8527 / DSM 555 / NBRC 12016 / NCIMB 10680 / K1): apt, Adenine phosphoribosyltransferase (A5N1Z4; by sequence model)
- Clostridium kluyveri (strain NBRC 12016): apt, Adenine phosphoribosyltransferase (B9E5P8; by sequence model)
- Clostridium novyi (strain NT): apt, Adenine phosphoribosyltransferase (A0PZW4; by sequence model)
- Clostridium perfringens (strain 13 / Type A): apt, Adenine phosphoribosyltransferase (Q8XJ22; by sequence model)
- Clostridium perfringens (strain ATCC 13124 / DSM 756 / JCM 1290 / NCIMB 6125 / NCTC 8237 / Type A): apt, Adenine phosphoribosyltransferase (Q0TP22; by sequence model)
- Clostridium perfringens (strain SM101 / Type A): apt, Adenine phosphoribosyltransferase (Q0SRP2; by sequence model)
- Clostridium tetani (strain Massachusetts / E88): apt, Adenine phosphoribosyltransferase (Q892A7; by sequence model)
- Colwellia psychrerythraea (strain 34H / ATCC BAA-681) (Vibrio psychroerythus): apt, Adenine phosphoribosyltransferase (Q47XQ8; by sequence model)
- Coprothermobacter proteolyticus (strain ATCC 35245 / DSM 5265 / OCM 4 / BT): apt, Adenine phosphoribosyltransferase (B5Y8Y0; by sequence model)
- Corynebacterium diphtheriae (strain ATCC 700971 / NCTC 13129 / Biotype gravis): apt, Adenine phosphoribosyltransferase (Q6NGY0; by sequence model)
- Corynebacterium efficiens (strain DSM 44549 / YS-314 / AJ 12310 / JCM 11189 / NBRC 100395): apt, Adenine phosphoribosyltransferase (Q8FPL0; by sequence model)
- Corynebacterium glutamicum (strain ATCC 13032 / DSM 20300 / JCM 1318 / BCRC 11384 / CCUG 27702 / LMG 3730 / NBRC 12168 / NCIMB 10025 / NRRL B-2784 / 534): apt, Adenine phosphoribosyltransferase (O87330; by sequence model)
- Corynebacterium glutamicum (strain R): apt, Adenine phosphoribosyltransferase (A4QEM8; by sequence model)
- Corynebacterium jeikeium (strain K411): apt, Adenine phosphoribosyltransferase (Q4JVE4; by sequence model)
- Corynebacterium kroppenstedtii (strain DSM 44385 / JCM 11950 / CIP 105744 / CCUG 35717): apt, Adenine phosphoribosyltransferase (C4LIX2; by sequence model)
- Cricetulus griseus (Chinese hamster) (Cricetulus barabensis griseus): APRT, Adenine phosphoribosyltransferase (P47952; by similarity)
- Crocosphaera subtropica (strain ATCC 51142 / BH68) (Cyanothece sp. (strain ATCC 51142)): apt, Adenine phosphoribosyltransferase (B1WQD7; by sequence model)
- Cronobacter sakazakii (strain ATCC BAA-894) (Enterobacter sakazakii): apt, Adenine phosphoribosyltransferase (A7MJV7; by sequence model)
- Cupriavidus metallidurans (strain ATCC 43123 / DSM 2839 / NBRC 102507 / CH34) (Ralstonia metallidurans): apt, Adenine phosphoribosyltransferase (Q1LRM9; by sequence model)
- Cupriavidus necator (strain ATCC 17699 / DSM 428 / KCTC 22496 / NCIMB 10442 / H16 / Stanier 337) (Ralstonia eutropha): apt, Adenine phosphoribosyltransferase (Q0KEM6; by sequence model)
- Cupriavidus pinatubonensis (strain JMP 134 / LMG 1197) (Cupriavidus necator (strain JMP 134)): apt, Adenine phosphoribosyltransferase (Q476D8; by sequence model)
- Cupriavidus taiwanensis (strain DSM 17343 / BCRC 17206 / CCUG 44338 / CIP 107171 / LMG 19424 / R1) (Ralstonia taiwanensis (strain LMG 19424)): apt, Adenine phosphoribosyltransferase (B2AGV9; by sequence model)
- Cutibacterium acnes (strain DSM 16379 / KPA171202) (Propionibacterium acnes): apt, Adenine phosphoribosyltransferase (Q6A8K3; by sequence model)
- Cyanothece sp. (strain PCC 7425 / ATCC 29141): apt, Adenine phosphoribosyltransferase (B8HS80; by sequence model)
- Cytophaga hutchinsonii (strain ATCC 33406 / DSM 1761 / CIP 103989 / NBRC 15051 / NCIMB 9469 / D465): apt, Adenine phosphoribosyltransferase (Q11TJ3; by sequence model)
- Debaryomyces hansenii (strain ATCC 36239 / CBS 767 / BCRC 21394 / JCM 1990 / NBRC 0083 / IGC 2968) (Yeast) (Torulaspora hansenii): APT1, Adenine phosphoribosyltransferase (Q6BZF9)
- Desulfitobacterium hafniense (strain DSM 10664 / DCB-2): apt, Adenine phosphoribosyltransferase (B8FQU0; by sequence model)
- Desulfitobacterium hafniense (strain Y51): apt, Adenine phosphoribosyltransferase (Q24UQ1; by sequence model)
- Desulforamulus reducens (strain ATCC BAA-1160 / DSM 100696 / MI-1) (Desulfotomaculum reducens): apt, Adenine phosphoribosyltransferase (A4J2G8; by sequence model)
- Desulfosudis oleivorans (strain DSM 6200 / JCM 39069 / Hxd3) (Desulfococcus oleovorans): apt, Adenine phosphoribosyltransferase (A8ZWU1; by sequence model)
- Dichelobacter nodosus (strain VCS1703A): apt, Adenine phosphoribosyltransferase (A5EVW7; by sequence model)
- Dictyostelium discoideum (Social amoeba): aprt, Probable adenine phosphoribosyltransferase (Q55C82)
- Dinoroseobacter shibae (strain DSM 16493 / NCIMB 14021 / DFL 12): apt, Adenine phosphoribosyltransferase (A8LPV7; by sequence model)
- Dipodillus campestris (North African gerbil) (Gerbillus campestris): APRT, Adenine phosphoribosyltransferase (Q64414; by similarity)
- Drosophila melanogaster (Fruit fly): Aprt, Adenine phosphoribosyltransferase (P12426)
- Drosophila pseudoobscura pseudoobscura (Fruit fly): Aprt, Adenine phosphoribosyltransferase (P54363)
- Ectopseudomonas mendocina (strain ymp) (Pseudomonas mendocina): apt, Adenine phosphoribosyltransferase (A4XVK6; by sequence model)
- Edwardsiella ictaluri (strain 93-146): apt, Adenine phosphoribosyltransferase (C5BCZ7; by sequence model)
- Enterobacter sp. (strain 638): apt, Adenine phosphoribosyltransferase (A4W7F3; by sequence model)
- Enterococcus faecalis (strain ATCC 700802 / V583): apt, Adenine phosphoribosyltransferase (Q834G6; by sequence model)
- Eremothecium gossypii (strain ATCC 10895 / CBS 109.51 / FGSC 9923 / NRRL Y-1056) (Yeast) (Ashbya gossypii): APT1, Adenine phosphoribosyltransferase (Q756E2)
- Erwinia tasmaniensis (strain DSM 17950 / CFBP 7177 / CIP 109463 / NCPPB 4357 / Et1/99): apt, Adenine phosphoribosyltransferase (B2VHU9; by sequence model)
- Erythrobacter litoralis (strain HTCC2594): apt, Adenine phosphoribosyltransferase (Q2N669; by sequence model)
- Escherichia coli (strain 55989 / EAEC): apt, Adenine phosphoribosyltransferase (B7L794; by sequence model)
- Escherichia coli (strain ATCC 8739 / DSM 1576 / NBRC 3972 / NCIMB 8545 / WDCM 00012 / Crooks): apt, Adenine phosphoribosyltransferase (B1IZC5; by sequence model)
- Escherichia coli (strain K12 / DH10B): apt, Adenine phosphoribosyltransferase (B1XFQ6; by sequence model)
- Escherichia coli (strain K12 / MC4100 / BW2952): apt, Adenine phosphoribosyltransferase (C4ZUS3; by sequence model)
- Escherichia coli (strain K12): apt, Adenine phosphoribosyltransferase (P69503; by sequence model)
- Escherichia coli (strain SE11): apt, Adenine phosphoribosyltransferase (B6I0C1; by sequence model)
- Escherichia coli (strain SMS-3-5 / SECEC): apt, Adenine phosphoribosyltransferase (B1LJM6; by sequence model)
- Escherichia coli (strain UTI89 / UPEC): apt, Adenine phosphoribosyltransferase (Q1RF67; by sequence model)
- Escherichia coli O127:H6 (strain E2348/69 / EPEC): apt, Adenine phosphoribosyltransferase (B7UKE9; by sequence model)
- Escherichia coli O139:H28 (strain E24377A / ETEC): apt, Adenine phosphoribosyltransferase (A7ZIM8; by sequence model)
- Escherichia coli O157:H7: apt, Adenine phosphoribosyltransferase (Q8XD48; by sequence model)
- Escherichia coli O157:H7 (strain EC4115 / EHEC): apt, Adenine phosphoribosyltransferase (B5Z3X9; by sequence model)
- Escherichia coli O17:K52:H18 (strain UMN026 / ExPEC): apt, Adenine phosphoribosyltransferase (B7N922; by sequence model)
- Escherichia coli O1:K1 / APEC: apt, Adenine phosphoribosyltransferase (A1A8D5; by sequence model)
- Escherichia coli O45:K1 (strain S88 / ExPEC): apt, Adenine phosphoribosyltransferase (B7MDZ1; by sequence model)
- Escherichia coli O6:H1 (strain CFT073 / ATCC 700928 / UPEC): apt, Adenine phosphoribosyltransferase (P69504; by sequence model)
